cytochrome b561 cybb (PA0918)

Organism: Pseudomonas aeruginosa PAO1
Location: Cytoplasmic Membrane
General function: respiratory electron transport chain

Gene Ontology
Component: membrane
Process: respiratory electron transport chain